# Trimethobenzamide (INN)
KEGG drug D08643
Also called: Ametik damla (TN)

[Properties]
  Formula: C21H28N2O5
  Exact mass: 388.1998
  Mol weight: 388.46

[Efficacy]
  Anti-emetic

[Class]
  Gastrointestinal agent
  DG01762  Antiemetic
  DG01783  Benzamide type antiemetic

[Classification]
  Anatomical Therapeutic Chemical (ATC) classification > R RESPIRATORY SYSTEM > R06 ANTIHISTAMINES FOR SYSTEMIC USE > R06A ANTIHISTAMINES FOR SYSTEMIC USE > R06AA Aminoalkyl ethers > R06AA10 Trimethobenzamide
  Drug groups > Gastrointestinal agent > DG01762  Antiemetic > DG01783  Benzamide type antiemetic > DG01671  Trimethobenzamide

[Comment]
  Same as: C07178
  ATC code: R06AA10
  Chemical structure group: DG01671
  Product (DG01671): D02733<US>

[Cross-references]
  CAS: 138-56-7
  PubChem: 96025326
  ChEBI: 27796
  LigandBox: D08643
  J-GLOBAL: J5.636G
